MTR: pathway-derived functional interactions
Reactome functional interaction network. Organism: Homo sapiens.

MTR acts on [catalysis, shared input] MMACHC, MMADHC.
MTR is acted on by [expression control] FOS.
MTR is functionally linked, without direction, to [same complex] MTRR.